Organism: Mus musculus

Receptors in cell-cell communication lists:
Mapk6 (Mitogen-activated protein kinase 6): listed by Ding 2016
Mknk1 (MAP kinase-interacting serine/threonine-protein kinase 1): listed by Ding 2016

Ligand: Hsp90ab1
Protein name: Heat shock protein HSP 90-beta